Limonene
Spodoptera frugiperda, Comparative Toxicogenomics Database, MeSH D000077222

Effects on cell and tissue processes:
- [anethole co-treated with Limonene] results in increased apoptotic process, in Testis (PMID 27989598)
- Limonene results in increased apoptotic process, in Testis (PMID 27989598)
- Limonene affects determination of adult lifespan (PMID 27989598)
- [Limonene co-treated with anethole] affects determination of adult lifespan (PMID 27989598)
- Limonene affects regulation of oviposition (PMID 27989598)
- [Limonene co-treated with anethole] affects regulation of oviposition (PMID 27989598)
